One subsystem of OptFlux repository model iFF708, a genome-scale metabolic model of an organism that the file does not name: 5 reactions.

1. Grouped fatty acid degradation
   7 coenzyme A [cytosol] + myristic acid [cytosol] + ATP [cytosol] + 7 NAD(+) [cytosol] + 7 FAD [mitochondria] → diphosphate [cytosol] + 7 acetyl-CoA [cytosol] + 7 FADH2 [mitochondria] + AMP [cytosol] + 7 NADH [cytosol]

2. Grouped fatty acid degradation
   9 coenzyme A [cytosol] + ATP [cytosol] + stearic acid [cytosol] + 9 NAD(+) [cytosol] + 9 FAD [mitochondria] → diphosphate [cytosol] + 9 acetyl-CoA [cytosol] + 9 FADH2 [mitochondria] + AMP [cytosol] + 9 NADH [cytosol]

3. Grouped fatty acid degradation
   8 coenzyme A [cytosol] + ATP [cytosol] + palmitic acid [cytosol] + 8 NAD(+) [cytosol] + 8 FAD [mitochondria] → diphosphate [cytosol] + 8 acetyl-CoA [cytosol] + 8 FADH2 [mitochondria] + AMP [cytosol] + 8 NADH [cytosol]

4. D-3-hydroxyacyl-CoA dehydrogenase
   (3S)-3-hydroxyacyl-CoA + NAD(+) ⇌ 3-oxoacyl-CoAs + NADH  (cytosol)

5. 3-ketoacyl-CoA thiolase, peroxisomal
   coenzyme A + 3-oxoacyl-CoAs → acyl CoAs + acetyl-CoA  (cytosol)

Subsystem: Fatty acid degradation